ModelSEED model template for mycobacteria. Each reaction is followed by the functional roles that bring it into a model.

Urea <=> H2O + Cyanamide (rxn00564; conditional)
  requires: cyanamide hydratase (EC 4.2.1.69)
H2O + H+ + N-Isopropylammelide <=> Cyanuric acid + 2-Propanamine (rxn03846; conditional)
2 H2O + Cyanuric acid <=> H+ + H2CO3 + Biuret (rxn03847; conditional)
H2O + Biuret <=> NH3 + Allophanate (rxn03849; conditional)
O2 + 2 Atrazine <=> 2 Acetone + 2 Deisopropylatrazine (rxn03850; conditional)
O2 + 2 Deisopropylatrazine <=> 2 Acetaldehyde + 2 Deisopropyldeethylatrazine (rxn03853; conditional)
O2 + 2 Atrazine <=> 2 Acetaldehyde + 2 Deethylatrazine (rxn03851; conditional)
O2 + 2 Deethylatrazine <=> 2 Acetone + 2 Deisopropyldeethylatrazine (rxn03854; conditional)
H2O + Deisopropyldeethylatrazine <=> NH3 + 2-Chloro-4-hydroxy-6-amino-1,3,5-triazine (rxn03855; gapfilling)
H2O + H+ + Melamine <=> NH3 + Ammeline (rxn04777; gapfilling)
H2O + H+ + Ammeline <=> NH3 + Ammelide (rxn04778; conditional)
H2O + H+ + Ammelide <=> NH3 + Cyanuric acid (rxn04776; conditional)
H2O + H+ + Cyromazine <=> NH3 + N-Cyclopropylammeline (rxn04779; conditional)
H2O + H+ + N-Cyclopropylammeline <=> NH3 + N-Cyclopropylammelide (rxn04780; conditional)
H2O + H+ + N-Cyclopropylammelide <=> Cyanuric acid + Cyclopropylamine (rxn04781; conditional)
H2O + Atrazine <=> H+ + Cl- + Hydroxyatrazine (rxn06933; conditional)
  requires: atrazine chlorohydrolase (EC 3.8.1.8)
H2O + 2-Chloro-4-hydroxy-6-amino-1,3,5-triazine <=> Cl- + Ammelide (rxn07177; conditional)
H2O + H+ + Hydroxyatrazine <=> Ethylamine + N-Isopropylammelide (rxn03845; conditional)
H2O + H+ + 2,4-Dihydroxy-6-(N'-ethyl)amino-1,3,5-triazine <=> Ethylamine + Cyanuric acid (rxn03858; conditional)
H2O + H+ + Deisopropylhydroxyatrazine <=> NH3 + 2,4-Dihydroxy-6-(N'-ethyl)amino-1,3,5-triazine (rxn03859; conditional)
H2O + Deisopropylatrazine <=> H+ + Cl- + Deisopropylhydroxyatrazine (rxn06935; conditional)

These steps belong to the pathway Atrazine degradation.